Pathway figure: Mechanisms mostly deemed to contribute to the development of APAs
Paper: The Biology of Normal Zona Glomerulosa and Aldosterone-Producing Adenoma: Pathological Implications. Teresa M Seccia, et al. Endocr Rev. 2018 Dec;39(6):1029-1056. PMC6236434, F4
Automatic matches of the figure's words to Homo sapiens gene names (unchecked): NACA2, LRP6, LRP5, TH, RHOA, APC, CTNNB1, LEF1, CYP11B2, KCNK5

Caption: Mechanisms mostly deemed to contribute to the development of APAs. (a) Somatic mutations in the genes KCNJ5, ATP1A1, and CLCN2 coding for Kir3.4, Na+/K+ ATPase, and ClC-2 channels cause membrane depolarization of zona glomerulosa, with ensuing increased influx of Ca2+ into the cells, whereas mutations in CACNA and ATP2B3 genes, which code for Cav1.3 and plasma membrane calcium-transporting ATPase, directly cause an increase in intracellular Ca2+ levels. In both cases the final result is enhanced CYP11B2 expression and increased aldosterone production. For a list of mutations, see . (b) Wnts are secreted proteins that control growth and stem cell renewal, acting via canonical and noncanonical Wnt pathways. The canonical Wnt signaling is activated by the binding of Wnt to a serpentine Frizzled receptor (Fzd) and the coreceptor LRP5/6, which lead to recruitment of Dishevelled protein Dsh and disassembly of the β-catenin destruction complex. β-catenin, free to move toward the nucleus, binds to the TCF/LEF1 proteins, triggering transcription of genes involved in growth. When activated by the noncanonical Wnt pathway, Wnt first binds to Fzd and recruits Dsh to form a complex that activates the Rho-associated kinase pathway or phospholipase C, finally releasing Ca2+ from intracellular stores. The increased Ca2+ can drive cell growth or aldosterone synthesis. (c) Hypomethylation of the promoter region of CYP11B2 activates gene transcription, thereby promoting aldosterone secretion. (d) Elevated levels of miRNA 23 (miR23) and miRNA 34 (miR34) can downregulate KCNJ5 gene expression, blunting TASK2 synthesis, and finally enhancing aldosterone production. [© 2018 Illustration Presentation ENDOCRINE SOCIETY]
